Signalling family: Signaling by Histamine
Organism: Homo sapiens
Source: CellPhoneDB v5

Ligand -> receptor pairs (+ joins subunits):
1. Histamine (made or released through HDC) -> HRH2 (ligand-receptor)
2. Histamine (made or released through HDC) -> HRH1 (ligand-receptor)
3. Histamine (made or released through HDC) -> HRH4 (ligand-receptor)
4. Histamine (made or released through HDC) -> HRH3 (ligand-receptor)

Ligand-side genes: HDC (Histidine decarboxylase)
Receptor genes: HRH1 (Histamine H1 receptor); HRH2 (Histamine H2 receptor); HRH3 (Histamine H3 receptor); HRH4 (Histamine H4 receptor)